Organism: Homo sapiens

Receptors in cell-cell communication lists:
- CD2 (T-cell surface antigen CD2): listed by CellPhoneDB (via LIANA), CellPhoneDB v5, CellTalkDB, Cellinker (via LIANA), ConnectomeDB2025, ICELLNET (via LIANA), ICELLNET v2, LIANA consensus, LRdb, NicheNet v1, NicheNet v2, OmniPath ligrecextra, connectomeDB2020; ligand-receptor; plasma membrane ligand; stimulation; PMID 23602662, 7544396, 7525848, 30368623, 1377404, 29904386, 11575926, 21982860, 16189514, 10380930
- PTPRT (Receptor-type tyrosine-protein phosphatase T): listed by Cellinker (via LIANA), NicheNet v2

Ligand: CD58
Protein name: Lymphocyte function-associated antigen 3